Metapathway signal transduction
Organism: Caenorhabditis elegans. WikiPathways WP1546.
Classified as: signaling pathway

Overview of various classes of genes involved in singal transduction.

Steps of the pathway:
- pmk-3 leads to skn-1

Also drawn, without a connecting line: mom-1; lit-1; lin-3; egl-17; lag-2; daf-7; daf-2; mom-2; mom-4; let-23; let-756; let-363; apx-1; dbl-1; lin-44; tap-1; egl-15; daf-15; dsl-1; unc-129; egl-20; par-1; C10H11.8 (mlst-8); age-1; tig-2; cwn-1; sem-5; pdk-1; tig-3; lin-12; cwn-2; sos-1; daf-18; glp-1; Y73B6BL.21 (sfrp-1); let-60; akt-1; mom-5; rict-1; daf-1; akt-2; ksr-1; sup-17; lin-17; sma-6; sgk-1; ksr-2; adm-4; mig-1; sinh-1; sel-12; cfz-2; daf-16; hop-1; lrp-1; daf-4; rheb-1; aph-1; mig-5; aph-2; dsh-1; daf-8; rsks-1; pen-2; dsh-2; daf-14; hif-1; kin-19; unc-43; mek-1; lin-45; sma-2; lag-1; rps-6; pry-1; tir-1; jkk-1; mek-2; sma-3; sel-8; unc-51; apr-1; nsy-1; jnk-1; mpk-1; lin-23; sek-1; mpk-2; wrm-1; daf-3; pmk-1; bar-1; sma-4; pmk-2; hmp-2; dlk-1; pop-1; tag-68; mkk-4; unc-37; daf-5; daf-12; sma-9; gcs-1; lin-31

Gene products (107): par-1, mpk-1, mom-4, hmp-2, sma-6, egl-20, lrp-1, rheb-1, sinh-1, mlst-8, daf-8, sel-8, hop-1, unc-37, lin-12, gcs-1, let-363, jkk-1, let-756, let-23, mek-1, dsh-1, lag-1, lin-45, daf-7, skn-1, daf-18, tig-2, daf-14, cwn-1, pdk-1, hif-1, lin-17, ksr-2, daf-4, mek-2, unc-129, jnk-1, ksr-1, rict-1, pmk-1, lin-44, rsks-1, sma-2, sup-17, kin-19, mom-5, akt-1, pen-2, rps-6, egl-15, let-60, lin-31, mom-2, sfrp-1, tap-1, aph-1, lin-3, sma-4, mpk-2, dsh-2, daf-16, sma-9, unc-43, sel-12, sos-1, bar-1, unc-51, lag-2, sma-3, sgk-1, wrm-1, nsy-1, mig-5, age-1, pmk-2, dlk-1, lin-23, daf-15, tir-1, egl-17, cwn-2, tig-3, sem-5, apr-1, daf-3, pmk-3, dbl-1, adm-4, aph-2, pop-1, mkk-4, akt-2, apx-1, daf-1, tag-68, pry-1, glp-1, sek-1, cfz-2, mig-1, daf-5, daf-2, mom-1, dsl-1, daf-12, lit-1

Diagram labels: Wnt signaling; RTK-Ras; TGFbeta signaling; Notch signaling; Insulin-like signaling; TOR signaling; Core components; Canonical; Non-canonical; Ligands; ligands; Receptor; TOR complex 1; Second messenger system; receptors; TOR complex 2; Type I receptors; Binding components; Transcription factor; Type II receptors; MAPK; Major targets; R-smad; p38; Jun; Erk; Nuclear complex; Co-smad; I-smad; Transcription factors